Increase, Extracellular matrix deposition
Key event 1501, AOP-Wiki

Level of organisation: Tissue
Upstream events: Increase, Reactive oxygen species; Epithelial Mesenchymal Transition
Downstream events: Increase, Liver fibrosis; Pulmonary fibrosis

Part of:
- Inhibition of Angiotensin-converting enzyme 2 leading to liver fibrosis (AOP 383, as key event)
- Aryl hydrocarbon receptor activation leading to lung fibrosis through TGF-β dependent fibrosis toxicity pathway (AOP 414, as key event)
- Aryl hydrocarbon receptor activation leading to lung fibrosis through IL-6 toxicity pathway (AOP 415, as key event)
- Activation of Transient Receptor Potential A1 (TRPA1) Leading to Pulmonary Fibrosis (AOP 655, as key event)

How it works:
ECM is a macromolecular structure that provides physical support to tissues and is essential for organ function. The composition of ECM is tissue specific and consists mainly of fibrous proteins, glycoproteins, and proteoglycans. The ECM in lung is compartmentalised to basement membrane and the interstitial space. Fibroblasts found in the interstitial space are the main sources of ECM in lung (White, 2015). Altered composition of ECM is observed in several lung diseases of inflammatory origin in humans including chronic obstructive pulmonary disease, asthma and idiopathic lung fibrosis. The composition and architecture of the ECM determines 1) the open sites of attachment that are available to cells, 2) the mechanical properties of the ECM and 3) the mechanical loading (breathing) experienced by the cells. Thus, changes in the ECM composition during the exaggerated wound healing process determines if an organism commits to fibrotic process or completes the wound healing (Blaauboer et al., 2014).
Evidence for its perturbation in the context of pulmonary fibrosis:
In lung fibrosis, an exaggerated amount of ECM is distributed in the alveolar parenchyma in a non-heterogenous manner, leading to lower spirometry readings implying occlusion of alveolar regions and reduced gas exchange. Collagen 1 and Collagen III are suggested to be the main components of the ECM in the thickened alveolar septa in fibrosis with other constituents such as fibronectin, elastin and tenacin C (Zhang et al., 1994; Hinz, 2006; Kuhn & McDonald, 1991; Crabb et al., 2006; Bensadoun et al., 1996; Klingberg et al., 2012; McKleroy et al., 2013). It is suggested that ECM composition dramatically changes during the fibrotic process. The early fibrotic process is characterised by collagen III deposition and collagen 1 predominates the later stages of the fibrosis. Excessive collagen production by myofibroblasts is necessary for the development of fibrosis (scarred tissue), with established areas of scar formation containing almost exclusively Type I collagen (Bateman et al., 1981; McKleroy et al., 2013; Zhang et al., 1994). Studies have demonstrated that while total collagen increases in IPF, there is also a shift toward the less elastic type I collagen, which contributes to the stiffness of the scar tissue within the lung (Nimni, 1983; Rozin et al., 2005; McKleroy et al., 2013).
The fibrotic ECM contains characteristic accumulation of fibroblasts and myofibroblasts, which are the major contributors of ECM synthesised. The proliferation of fibroblasts and their differentiation into myofibroblasts is, in turn, guided by the composition and structure of the ECM. For example, studies have demonstrated that cytokines secreted in response to inflammation are capable of activating fibroblasts, and that these changes could cause alterations in the fibroblasts that lead to excessive proliferation and ECM deposition (Sivakumar et al., 2012; Wynn, 2011).
In liver fibrosis, extracellular matrix (ECM) deposition is a critical hallmark. It represents the accumulation of fibrotic scar tissue due to excessive synthesis and reduced degradation of ECM components (e.g., collagen types I and III) (PMID: 34685739). This deposition disrupts liver architecture and impairs function. ECM deposition is considered a highly essential event for liver fibrosis progression because it marks the transition from reversible inflammation to irreversible fibrosis, it correlates with disease severity and progression to cirrhosis (PMID: 34685739). Experimental evidence often supports the essentiality, such as fibrosis models showing reduced ECM deposition when specific pathways (e.g., TGF-β or integrin signaling) are inhibited (PMID: 31362006). ECM deposition is a measurable KE using histological, biochemical, and imaging methods (e.g., Masson’s trichrome staining, hydroxyproline content, or MRI elastography, Red sirius).
Caligiuri A, Gentilini A, Pastore M, Gitto S, Marra F. Cellular and Molecular Mechanisms Underlying Liver Fibrosis Regression. Cells. 2021 Oct 15;10(10):2759. doi: 10.3390/cells10102759. PMID: 34685739; PMCID: PMC8534788.
Fan W, Liu T, Chen W, Hammad S, Longerich T, Hausser I, Fu Y, Li N, He Y, Liu C, Zhang Y, Lian Q, Zhao X, Yan C, Li L, Yi C, Ling Z, Ma L, Zhao X, Xu H, Wang P, Cong M, You H, Liu Z, Wang Y, Chen J, Li D, Hui L, Dooley S, Hou J, Jia J, Sun B. ECM1 Prevents Activation of Transforming Growth Factor β, Hepatic Stellate Cells, and Fibrogenesis in Mice. Gastroenterology. 2019 Nov;157(5):1352-1367.e13. doi: 10.1053/j.gastro.2019.07.036. Epub 2019 Jul 27. PMID: 31362006.

How it is measured or detected:
qRT-PCR, Immunosorbant assays, and immunohistochemistry:
The qRT-PCR, ELISA, and immunohistochemistry are routinely used to assess the levels of protein and mRNA levels. The various genes and proteins that are assessed include, collagen I, collagen III, elastin and tenacin C. Histological staining with stains such as Masson Trichrome, Picro-sirius red are used to identify the tissue/cellular distribution of collagen, which can be quantified using morphometric analysis both in vivo and in vitro. The assays are routinely used and are quantitative.
Sircol Collagen Assay for collagen quantification:
The Serius dye has been used for many decades to detect collagen in histology samples. The Serius Red F3BA selectively binds to collagen and the signal can be read at 540 nm (Chen & Raghunath, 2009; Nikota et al., 2017).
Hydroxyproline assay:
Hydroxyproline is a non-proteinogenic amino acid formed by the prolyl-4-hydroxylase. Hydroxyproline is only found in collagen and thus, it serves as a direct measure of the amount of collagen present in cells or tissues. Colorimetric methods are readily available and have been extensively used to quantify collagen using this assay (Chen & Raghunath, 2009; Nikota et al., 2017).
Ex vivo and in vitro models of ECM deposition:
No models currently exist which allow for in vitro assessment of ECM deposition. Using single, or co-cultures containing fibroblasts, the production of soluble ECM components can be assessed after exposure to a stressor of interest using either ELISA or qRT-PCR experiments as a proxy.

References:
1. Bateman, E., Turner-Warwick, M. and Adelmann-Grill, B. (1981). Immunohistochemical study of collagen types in human foetal lung and fibrotic lung disease. Thorax, 36(9), pp.645-653.
2. Bensadoun, E., Burke, A., Hogg, J. and Roberts, C. (1996). Proteoglycan deposition in pulmonary fibrosis. American Journal of Respiratory and Critical Care Medicine, 154(6), pp.1819-1828.
3. Blaauboer M et al. Extracellular matrix proteins: A positive feedback loop in lung fibrosis. Matrix Biology, 2014, 34, 170-178
4. Chen, C. and Raghunath, M. (2009). Focus on collagen: in vitro systems to study fibrogenesis and antifibrosis _ state of the art. Fibrogenesis & Tissue Repair, 2(1).
5. Crabb, R., Chau, E., Decoteau, D. and Hubel, A. (2006). Microstructural Characteristics of Extracellular Matrix Produced by Stromal Fibroblasts. Annals of Biomedical Engineering, 34(10), pp.1615-1627.
6. HINZ, B. (2006). Masters and servants of the force: The role of matrix adhesions in myofibroblast force perception and transmission. European Journal of Cell Biology, 85(3-4), pp.175-181.
7. Kuhn C, McDonald JA. The roles of the myofibroblast in idiopathic pulmonary fibrosis. Ultrastructural and immunohistochemical features of sites of active extracellular matrix synthesis. Am J Pathol. 1991;138(5):1257–1265.
8. Klingberg, F., Hinz, B. and White, E. (2012). The myofibroblast matrix: implications for tissue repair and fibrosis. The Journal of Pathology, 229(2), pp.298-309.
9. McKleroy, W., Lee, T. and Atabai, K. (2013). Always cleave up your mess: targeting collagen degradation to treat tissue fibrosis. American Journal of Physiology-Lung Cellular and Molecular Physiology, 304(11), pp.L709-L721.
10. Nikota, J., Banville, A., Goodwin, L., Wu, D., Williams, A., Yauk, C., Wallin, H., Vogel, U. and Halappanavar, S. (2017). Stat-6 signaling pathway and not Interleukin-1 mediates multi-walled carbon nanotube-induced lung fibrosis in mice: insights from an adverse outcome pathway framework. Particle and Fibre Toxicology, 14(1).
11. Nimni, M. (1983). Collagen: Structure, function, and metabolism in normal and fibrotic tissues. Seminars in Arthritis and Rheumatism, 13(1), pp.1-86.
12. Rozin, G., Gomes, M., Parra, E., Kairalla, R., de Carvalho, C. and Capelozzi, V. (2005). Collagen and elastic system in the remodelling process of major types of idiopathic interstitial pneumonias (IIP). Histopathology, 46(4), pp.413-421.
13. Sivakumar, P., Ntolios, P., Jenkins, G. and Laurent, G. (2012). Into the matrix. Current Opinion in Pulmonary Medicine, 18(5), pp.462-469.
14. White, E. (2015). Lung Extracellular Matrix and Fibroblast Function. Annals of the American Thoracic Society, 12(Supplement 1), pp.S30- S33.
15. Wynn, T. (2011). Integrating mechanisms of pulmonary fibrosis. The Journal of Experimental Medicine, 208(7), pp.1339-1350.
16. Zhang K, Rekhter MD, Gordon D, Phan SH. Myofibroblasts and their role in lung collagen gene expression during pulmonary fibrosis. A combined immunohistochemical and in situ hybridization study. Am J Pathol. 1994;145(1):114–125